TIMM8B: pathway-derived functional interactions
Reactome functional interaction network. Organism: Homo sapiens.

TIMM8B is functionally linked, without direction, to [same complex] TIMM13.